dechloroethylifosfamide
Homo sapiens, Comparative Toxicogenomics Database, MeSH C038007

Interactions in context:
- CYP2B6 protein affects the chemical synthesis of dechloroethylifosfamide (PMID 15875221)
